Equation: D-glyceraldehyde 3-phosphate = dihydroxyacetone phosphate
Left side:
- D-glyceraldehyde 3-phosphate [D-glyceraldehyde 3-phosphate(2−)]: CHEBI:59776; formula C3H5O6P, charge -2; SMILES O=C[C@H](O)COP(=O)([O-])[O-]
Right side:
- dihydroxyacetone phosphate [glycerone phosphate(2−)]: CHEBI:57642; formula C3H5O6P, charge -2; SMILES O=C(CO)COP(=O)([O-])[O-]
Reaction SMILES (left to right): [H]C(=O)[C@H](O)COP(=O)([O-])[O-]>>O=C(CO)COP(=O)([O-])[O-]
Status: approved, chemically balanced.

Enzymes curated in Swiss-Prot (654 proteins, 646 organisms):
- Clostridium perfringens (strain 13 / Type A): tpiA (Q8XKU1; experimental; PMID:26206330)
- Deinococcus radiodurans (strain ATCC 13939 / DSM 20539 / JCM 16871 / CCUG 27074 / LMG 4051 / NBRC 15346 / NCIMB 9279 / VKM B-1422 / R1): tpiA (Q9RUP5; experimental; PMID:26206330)
- Entamoeba histolytica (strain ATCC 30459 / HM-1:IMSS / ABRM): TPI (O02611; physiological direction left-to-right; experimental; PMID:12270704, PMID:9249046)
- Escherichia coli (strain K12): tpiA (P0A858; experimental; PMID:6092857, PMID:9442062)
- Helicobacter pylori (strain ATCC 700392 / 26695) (Campylobacter pylori): tpiA (P56076; experimental; PMID:17957775)
- Homo sapiens (Human): TPI1 (P60174; physiological direction left-to-right and right-to-left; experimental; PMID:18562316)
- Listeria innocua serovar 6a (strain ATCC BAA-680 / CLIP 11262): tpiA1 (Q928I1; by sequence model); tpi-2 (Q92EU4; experimental; PMID:22773791)
- Methanocaldococcus jannaschii (strain ATCC 43067 / DSM 2661 / JAL-1 / JCM 10045 / NBRC 100440) (Methanococcus jannaschii): tpiA (Q58923; experimental; PMID:17242514)
- Moritella marina (Vibrio marinus): tpiA (P50921; experimental; PMID:9442062)
- Mycobacterium tuberculosis (strain ATCC 25618 / H37Rv): tpiA (P9WG43; experimental; PMID:16978361, PMID:22120738)
- Oryctolagus cuniculus (Rabbit): TPI1 (P00939; physiological direction left-to-right and right-to-left; experimental; PMID:2021650)
- Plasmodium falciparum: TPI (Q07412; physiological direction left-to-right; experimental; PMID:19622869, PMID:26762569, PMID:7903426)
- Streptomyces coelicolor (strain ATCC BAA-471 / A3(2) / M145): tpiA (Q9Z520; experimental; PMID:26206330)
- Acaryochloris marina (strain MBIC 11017): tpiA (B0CEX1; by sequence model)
- Acetivibrio thermocellus (strain ATCC 27405 / DSM 1237 / JCM 9322 / NBRC 103400 / NCIMB 10682 / NRRL B-4536 / VPI 7372) (Clostridium thermocellum): tpiA (A3DBQ1; by sequence model)
- Acidiphilium cryptum (strain JF-5): tpiA (A5FXW5; by sequence model)
- Acidithiobacillus ferrooxidans (strain ATCC 23270 / DSM 14882 / CIP 104768 / NCIMB 8455) (Ferrobacillus ferrooxidans (strain ATCC 23270)): tpiA (B7J7U7; by sequence model)
- Acinetobacter baumannii (strain AB0057): tpiA (B7I3R5; by sequence model)
- Acinetobacter baumannii (strain AB307-0294): tpiA (B7H1F6; by sequence model)
- Acinetobacter baumannii (strain ACICU): tpiA (B2I2M3; by sequence model)
- Acinetobacter baumannii (strain ATCC 17978 / DSM 105126 / CIP 53.77 / LMG 1025 / NCDC KC755 / 5377): tpiA (A3M1K0; by sequence model)
- Acinetobacter baumannii (strain AYE): tpiA (B0VE65; by sequence model)
- Acinetobacter baumannii (strain SDF): tpiA (B0VLU6; by sequence model)
- Acinetobacter baylyi (strain ATCC 33305 / BD413 / ADP1): tpiA (Q6FF44; by sequence model)
- Actinobacillus pleuropneumoniae serotype 3 (strain JL03): tpiA (B0BTK6; by sequence model)
- Actinobacillus pleuropneumoniae serotype 5b (strain L20): tpiA (A3N3L9; by sequence model)
- Actinobacillus pleuropneumoniae serotype 7 (strain AP76): tpiA (B3H2Z6; by sequence model)
- Aedes togoi (Mosquito) (Ochlerotatus togoi): Tpi (P92119; by sequence model)
- Aeropyrum pernix (strain ATCC 700893 / DSM 11879 / JCM 9820 / NBRC 100138 / K1): tpiA (Q9YBR1; by sequence model)
- Afipia carboxidovorans (strain ATCC 49405 / DSM 1227 / KCTC 32145 / OM5) (Oligotropha carboxidovorans): tpiA (B6JFZ2; by sequence model)
- Agrobacterium fabrum (strain C58 / ATCC 33970) (Agrobacterium tumefaciens (strain C58)): tpiA (Q8UEY3; by sequence model)
- Albidiferax ferrireducens (strain ATCC BAA-621 / DSM 15236 / T118) (Rhodoferax ferrireducens): tpiA (Q21YC9; by sequence model)
- Alcanivorax borkumensis (strain ATCC 700651 / DSM 11573 / NCIMB 13689 / SK2): tpiA (Q0VSS5; by sequence model)
- Aliivibrio fischeri (strain ATCC 700601 / ES114) (Vibrio fischeri): tpiA (Q5E8E5; by sequence model)
- Aliivibrio fischeri (strain MJ11) (Vibrio fischeri): tpiA (B5FFY1; by sequence model)
- Aliivibrio salmonicida (strain LFI1238) (Vibrio salmonicida (strain LFI1238)): tpiA (B6EPI8; by sequence model)
- Alkalilimnicola ehrlichii (strain ATCC BAA-1101 / DSM 17681 / MLHE-1): tpiA (Q0A773; by sequence model)
- Alkaliphilus metalliredigens (strain QYMF): tpiA (A6TU32; by sequence model)
- Alkaliphilus oremlandii (strain OhILAs) (Clostridium oremlandii (strain OhILAs)): tpiA (A8MFY0; by sequence model)
- Amoebophilus asiaticus (strain 5a2): tpiA (B3ER35; by sequence model)
- Anopheles merus (Mosquito): Tpi (P91895; by sequence model)
- Anoxybacillus flavithermus (strain DSM 21510 / WK1): tpiA (B7GL26; by sequence model)
- Aquifex aeolicus (strain VF5): tpiA (O66686; by sequence model)
- Arabidopsis thaliana (Mouse-ear cress): CTIMC (P48491); TIM (Q9SKP6)
- Archaeoglobus fulgidus (strain ATCC 49558 / DSM 4304 / JCM 9628 / NBRC 100126 / VC-16): tpiA (O28965; by sequence model)
- Aspergillus nidulans (strain FGSC A4 / ATCC 38163 / CBS 112.46 / NRRL 194 / M139) (Emericella nidulans): tpiA (P04828)
- Aspergillus oryzae (strain ATCC 42149 / RIB 40) (Yellow koji mold): tpiA (Q9HGY8)
- Aster yellows witches'-broom phytoplasma (strain AYWB): tpiA (Q2NIS7; by sequence model)
- Azoarcus olearius: tpiA (A1K5A6; by sequence model)
- Azobacteroides pseudotrichonymphae genomovar. CFP2: tpiA (B6YRU5; by sequence model)
- Bacillus anthracis: tpiA (Q81X76; by sequence model)
- Bacillus cereus: tpiA (Q4MQ55; by sequence model)
- Bacillus cereus (strain AH187): tpiA (B7HW54; by sequence model)
- Bacillus cereus (strain AH820): tpiA (B7JFG5; by sequence model)
- Bacillus cereus (strain ATCC 10987 / NRS 248): tpiA (Q72XY3; by sequence model)
- Bacillus cereus (strain ATCC 14579 / DSM 31 / CCUG 7414 / JCM 2152 / NBRC 15305 / NCIMB 9373 / NCTC 2599 / NRRL B-3711): tpiA (P60180; by sequence model)
- Bacillus cereus (strain B4264): tpiA (B7HED4; by sequence model)
- Bacillus cereus (strain G9842): tpiA (B7IP22; by sequence model)
- Bacillus cereus (strain ZK / E33L): tpiA (Q631M0; by sequence model)
- Bacillus cytotoxicus (strain DSM 22905 / CIP 110041 / 391-98 / NVH 391-98): tpiA (A7GUR9; by sequence model)
- Bacillus licheniformis (strain ATCC 14580 / DSM 13 / JCM 2505 / CCUG 7422 / NBRC 12200 / NCIMB 9375 / NCTC 10341 / NRRL NRS-1264 / Gibson 46): tpiA (Q65EN0; by sequence model)
- Bacillus mycoides (strain KBAB4) (Bacillus weihenstephanensis): tpiA (A9VQ50; by sequence model)
- Bacillus pumilus (strain SAFR-032): tpiA (A8FHJ2; by sequence model)
- Bacillus subtilis (strain 168): tpiA (P27876; by sequence model)
- Bacillus thuringiensis subsp. konkukian (strain 97-27): tpiA (Q6HBF1; by sequence model)
- Bacillus velezensis (strain DSM 23117 / BGSC 10A6 / LMG 26770 / FZB42) (Bacillus amyloliquefaciens subsp. plantarum): tpiA (A7Z8Y3; by sequence model)
- Bacteroides fragilis (strain ATCC 25285 / DSM 2151 / CCUG 4856 / JCM 11019 / LMG 10263 / NCTC 9343 / Onslow / VPI 2553 / EN-2): tpiA (Q5L923; by sequence model)
- Bacteroides fragilis (strain YCH46): tpiA (Q64P83; by sequence model)
- Bacteroides thetaiotaomicron (strain ATCC 29148 / DSM 2079 / JCM 5827 / CCUG 10774 / NCTC 10582 / VPI-5482 / E50): tpiA (Q8A0U2; by sequence model)
- Bartonella bacilliformis (strain ATCC 35685 / KC583 / Herrer 020/F12,63): tpiA (A1US90; by sequence model)
- Bartonella henselae (strain ATCC 49882 / DSM 28221 / CCUG 30454 / Houston 1) (Rochalimaea henselae): tpiA (Q8L1Z5; by sequence model)
- Bartonella quintana (strain Toulouse) (Rochalimaea quintana): tpiA (Q6G029; by sequence model)
- Bartonella tribocorum (strain DSM 28219 / CCUG 45778 / CIP 105476 / IBS 506): tpiA (A9IS38; by sequence model)
- Baumannia cicadellinicola subsp. Homalodisca coagulata: tpiA (Q1LTT4; by sequence model)
- Bdellovibrio bacteriovorus (strain ATCC 15356 / DSM 50701 / NCIMB 9529 / HD100): tpiA (Q6MP18; by sequence model)
- Bifidobacterium adolescentis (strain ATCC 15703 / DSM 20083 / NCTC 11814 / E194a): tpiA (A1A1N2; by sequence model)
- Bifidobacterium longum (strain DJO10A): tpiA (B3DRW0; by sequence model)
- Bifidobacterium longum (strain NCC 2705): tpiA (Q8G6D5; by sequence model)
- Blochmanniella floridana: tpiA (Q7VRL0; by sequence model)
- Blochmanniella pennsylvanica (strain BPEN): tpiA (Q491Y3; by sequence model)
- Bombyx mori (Silk moth): Tpi (P82204; curator inference)
- Bordetella bronchiseptica (strain ATCC BAA-588 / NCTC 13252 / RB50) (Alcaligenes bronchisepticus): tpiA (Q7WCQ5; by sequence model)
- Bordetella parapertussis (strain 12822 / ATCC BAA-587 / NCTC 13253): tpiA (Q7W575; by sequence model)
- Bordetella pertussis (strain Tohama I / ATCC BAA-589 / NCTC 13251): tpiA (Q7VZT5; by sequence model)
- Borrelia duttonii (strain Ly): tpiA (B5RKV4; by sequence model)
- Borrelia garinii subsp. bavariensis (strain ATCC BAA-2496 / DSM 23469 / PBi) (Borreliella bavariensis): tpiA (Q662V9; by sequence model)
- Borrelia hermsii (strain HS1 / DAH): tpiA (B2S1P0; by sequence model)
- Borrelia recurrentis (strain A1): tpiA (B5RQN4; by sequence model)
- Borreliella afzelii (strain PKo) (Borrelia afzelii): tpiA (Q0SPB0; by sequence model)
- Borreliella burgdorferi (strain ATCC 35210 / DSM 4680 / CIP 102532 / B31) (Borrelia burgdorferi): tpiA (Q59182; by sequence model)
- Borreliella burgdorferi (strain ZS7) (Borrelia burgdorferi): tpiA (B7J0Z1; by sequence model)
- Bos taurus (Bovine): TPI1 (Q5E956; physiological direction left-to-right and right-to-left; by sequence model)
- Bradyrhizobium diazoefficiens (strain JCM 10833 / BCRC 13528 / IAM 13628 / NBRC 14792 / USDA 110): tpiA (Q89KU3; by sequence model)
- Bradyrhizobium sp. (strain BTAi1 / ATCC BAA-1182): tpiA (A5EK22; by sequence model)
- Bradyrhizobium sp. (strain ORS 278): tpiA (A4YVD3; by sequence model)
- Brucella abortus biovar 1 (strain 9-941): tpiA (Q57D01; by sequence model)
- Brucella melitensis biotype 1 (strain ATCC 23456 / CCUG 17765 / NCTC 10094 / 16M): tpiA (Q8YHF5; by sequence model)
- Brucella suis biovar 1 (strain 1330): tpiA (Q8G0F7; by sequence model)
- Buchnera aphidicola subsp. Acyrthosiphon pisum (strain APS) (Acyrthosiphon pisum symbiotic bacterium): tpiA (P57393; by sequence model)
- Buchnera aphidicola subsp. Baizongia pistaciae (strain Bp): tpiA (P59462; by sequence model)
- Buchnera aphidicola subsp. Cinara cedri (strain Cc): tpiA (Q057N9; by sequence model)
- Buchnera aphidicola subsp. Schizaphis graminum (strain Sg): tpiA (Q59179; by sequence model)
- Caenorhabditis elegans: tpi-1 (Q10657; by sequence model)
- Caldanaerobacter subterraneus subsp. tengcongensis (strain DSM 15242 / JCM 11007 / NBRC 100824 / MB4) (Thermoanaerobacter tengcongensis): tpiA (Q8R966; by sequence model)
- Caldivirga maquilingensis (strain ATCC 700844 / DSM 13496 / JCM 10307 / IC-167): tpiA (A8MCN3; by sequence model)
- Campylobacter concisus (strain 13826): tpiA (A7ZEZ4; by sequence model)
- Campylobacter curvus (strain 525.92): tpiA (A7GWT2; by sequence model)
- Campylobacter hominis (strain ATCC BAA-381 / DSM 21671 / CCUG 45161 / LMG 19568 / NCTC 13146 / CH001A): tpiA (A7I1G2; by sequence model)
- Campylobacter jejuni (strain RM1221): tpiA (Q5HT16; by sequence model)
- Campylobacter jejuni subsp. doylei (strain ATCC BAA-1458 / RM4099 / 269.97): tpiA (A7H5C4; by sequence model)
- Campylobacter jejuni subsp. jejuni serotype O:2 (strain ATCC 700819 / NCTC 11168): tpiA (Q9PMQ6; by sequence model)
- Candida albicans (strain SC5314 / ATCC MYA-2876) (Yeast): TPI1 (Q9P940)
- Candida glabrata (strain ATCC 2001 / BCRC 20586 / JCM 3761 / NBRC 0622 / NRRL Y-65 / CBS 138) (Yeast) (Nakaseomyces glabratus): TPI1 (Q6FRI3)
- Canis lupus familiaris (Dog) (Canis familiaris): TPI1 (P54714; physiological direction left-to-right and right-to-left; by sequence model)
- Carboxydothermus hydrogenoformans (strain ATCC BAA-161 / DSM 6008 / Z-2901): tpiA (Q3AFD0; by sequence model)
- Caulobacter vibrioides (strain ATCC 19089 / CIP 103742 / CB 15) (Caulobacter crescentus): tpiA (Q9A733; by sequence model)
- Cenarchaeum symbiosum: tpiA (O74067; by sequence model)
- Cenarchaeum symbiosum (strain A): tpiA (O74044; by sequence model)
- Chelativorans sp. (strain BNC1): tpiA (Q11HU4; by sequence model)
- Chlamydia abortus (strain DSM 27085 / S26/3) (Chlamydophila abortus): tpiA (Q5L6H0; by sequence model)
- Chlamydia caviae (strain ATCC VR-813 / DSM 19441 / 03DC25 / GPIC) (Chlamydophila caviae): tpiA (Q823U7; by sequence model)
- Chlamydia felis (strain Fe/C-56) (Chlamydophila felis): tpiA (Q253S1; by sequence model)
- Chlamydia muridarum (strain MoPn / Nigg): tpiA (Q9PK66; by sequence model)
- Chlamydia pneumoniae (Chlamydophila pneumoniae): tpiA (Q9Z6J6; by sequence model)
- Chlamydia trachomatis serovar A (strain ATCC VR-571B / DSM 19440 / HAR-13): tpiA (Q3KM32; by sequence model)
- Chlamydia trachomatis serovar D (strain ATCC VR-885 / DSM 19411 / UW-3/Cx): tpiA (O84332; by sequence model)
- Chlamydia trachomatis serovar L2 (strain ATCC VR-902B / DSM 19102 / 434/Bu): tpiA (B0B7P5; by sequence model)
- Chlamydia trachomatis serovar L2b (strain UCH-1/proctitis): tpiA (B0BBW0; by sequence model)
- Chlorobaculum parvum (strain DSM 263 / NCIMB 8327) (Chlorobium vibrioforme subsp. thiosulfatophilum): tpiA (B3QPT6; by sequence model)
- Chlorobaculum tepidum (strain ATCC 49652 / DSM 12025 / NBRC 103806 / TLS) (Chlorobium tepidum): tpiA (Q8KCH7; by sequence model)
- Chlorobium chlorochromatii (strain CaD3): tpiA (Q3ATA5; by sequence model)
- Chlorobium luteolum (strain DSM 273 / BCRC 81028 / 2530) (Pelodictyon luteolum): tpiA (Q3B2V8; by sequence model)
- Chlorobium phaeobacteroides (strain BS1): tpiA (B3EPH5; by sequence model)
- Chlorobium phaeobacteroides (strain DSM 266 / SMG 266 / 2430): tpiA (A1BHJ1; by sequence model)
- Chlorobium phaeovibrioides (strain DSM 265 / 1930) (Prosthecochloris vibrioformis (strain DSM 265)): tpiA (A4SFM8; by sequence model)
- Chloroflexus aurantiacus (strain ATCC 29366 / DSM 635 / J-10-fl): tpiA (P96744; by sequence model)
- Chloroherpeton thalassium (strain ATCC 35110 / GB-78): tpiA (B3QV54; by sequence model)
- Chromobacterium violaceum (strain ATCC 12472 / DSM 30191 / JCM 1249 / CCUG 213 / NBRC 12614 / NCIMB 9131 / NCTC 9757 / MK): tpiA (Q7NZI3; by sequence model)
- Chromohalobacter israelensis (strain ATCC BAA-138 / DSM 3043 / CIP 106854 / NCIMB 13768 / 1H11) (Chromohalobacter salexigens): tpiA (Q1QSY6; by sequence model)
- Citrifermentans bemidjiense (strain ATCC BAA-1014 / DSM 16622 / JCM 12645 / Bem) (Geobacter bemidjiensis): tpiA (B5EF41; by sequence model)
- Clostridium acetobutylicum (strain ATCC 824 / DSM 792 / JCM 1419 / IAM 19013 / LMG 5710 / NBRC 13948 / NRRL B-527 / VKM B-1787 / 2291 / W): tpiA (O52633; by sequence model)
- Clostridium beijerinckii (strain ATCC 51743 / NCIMB 8052) (Clostridium acetobutylicum): tpiA (A6LR06; by sequence model)
- Clostridium botulinum (strain ATCC 19397 / Type A): tpiA (A7FQN8; by sequence model)
- Clostridium botulinum (strain Alaska E43 / Type E3): tpiA (B2UY22; by sequence model)
- Clostridium botulinum (strain Eklund 17B / Type B): tpiA (B2TPX3; by sequence model)
- Clostridium botulinum (strain Langeland / NCTC 10281 / Type F): tpiA (A7G9Y1; by sequence model)
- Clostridium botulinum (strain Loch Maree / Type A3): tpiA (B1KTJ6; by sequence model)
- Clostridium botulinum (strain Okra / Type B1): tpiA (B1IDB7; by sequence model)
- Clostridium kluyveri (strain ATCC 8527 / DSM 555 / NBRC 12016 / NCIMB 10680 / K1): tpiA (A5N2N7; by sequence model)
- Clostridium novyi (strain NT): tpiA (A0PYP2; by sequence model)
- Clostridium pasteurianum: tpiA (P81348; by sequence model)
- Clostridium perfringens (strain ATCC 13124 / DSM 756 / JCM 1290 / NCIMB 6125 / NCTC 8237 / Type A): tpiA (Q0TQY8; by sequence model)
- Clostridium perfringens (strain SM101 / Type A): tpiA (Q0STD6; by sequence model)
- Clostridium tetani (strain Massachusetts / E88): tpiA (Q898R2; by sequence model)
- Coccidioides immitis (strain RS) (Valley fever fungus): CIMG_07933 (P0CL22; by sequence model)
- Colwellia psychrerythraea (strain 34H / ATCC BAA-681) (Vibrio psychroerythus): tpiA (Q47YJ8; by sequence model)
- Coprinopsis cinerea (strain Okayama-7 / 130 / ATCC MYA-4618 / FGSC 9003) (Inky cap fungus) (Hormographiella aspergillata): TPI (Q12574)
- Coptis japonica (Japanese goldthread): (P21820)
- Corynebacterium diphtheriae (strain ATCC 700971 / NCTC 13129 / Biotype gravis): tpiA (Q6NH37; by sequence model)
- Corynebacterium efficiens (strain DSM 44549 / YS-314 / AJ 12310 / JCM 11189 / NBRC 100395): tpiA (Q8FT67; by sequence model)
- Corynebacterium glutamicum (strain ATCC 13032 / DSM 20300 / JCM 1318 / BCRC 11384 / CCUG 27702 / LMG 3730 / NBRC 12168 / NCIMB 10025 / NRRL B-2784 / 534): tpiA (P19583; by sequence model)
- Corynebacterium glutamicum (strain R): tpiA (A4QEG0; by sequence model)
- Coxiella burnetii (strain Dugway 5J108-111): tpiA (A9KBK2; by sequence model)
- Coxiella burnetii (strain RSA 331 / Henzerling II): tpiA (A9N8X5; by sequence model)
- Coxiella burnetii (strain RSA 493 / Nine Mile phase I): tpiA (Q83BQ3; by sequence model)
- Culex pipiens (House mosquito): Tpi (P91919; by sequence model)
- Culex tarsalis (Encephalitis mosquito): Tpi (P30741)
- Cupriavidus necator (strain ATCC 17699 / DSM 428 / KCTC 22496 / NCIMB 10442 / H16 / Stanier 337) (Ralstonia eutropha): tpiA (Q0KCT2; by sequence model)
- Cupriavidus pinatubonensis (strain JMP 134 / LMG 1197) (Cupriavidus necator (strain JMP 134)): tpiA (Q473U5; by sequence model)
- Cupriavidus taiwanensis (strain DSM 17343 / BCRC 17206 / CCUG 44338 / CIP 107171 / LMG 19424 / R1) (Ralstonia taiwanensis (strain LMG 19424)): tpiA (B3R3W5; by sequence model)
- Cutibacterium acnes (strain DSM 16379 / KPA171202) (Propionibacterium acnes): tpiA (Q6A9J2; by sequence model)
- Cytophaga hutchinsonii (strain ATCC 33406 / DSM 1761 / CIP 103989 / NBRC 15051 / NCIMB 9469 / D465): tpiA (Q11PZ7; by sequence model)
- Danio rerio (Zebrafish) (Brachydanio rerio): tpi1a (Q1MTI4; physiological direction left-to-right and right-to-left; by sequence model); tpi1b (Q90XG0; physiological direction left-to-right and right-to-left; by sequence model)
- Debaryomyces hansenii (strain ATCC 36239 / CBS 767 / BCRC 21394 / JCM 1990 / NBRC 0083 / IGC 2968) (Yeast) (Torulaspora hansenii): TPI1 (Q6BMB8)
- Dechloromonas aromatica (strain RCB): tpiA (Q47HH8; by sequence model)
- Dehalococcoides mccartyi (strain ATCC BAA-2100 / JCM 16839 / KCTC 5957 / BAV1): tpiA (A5FRB6; by sequence model)
- Dehalococcoides mccartyi (strain ATCC BAA-2266 / KCTC 15142 / 195) (Dehalococcoides ethenogenes (strain 195)): tpiA (Q3Z8H2; by sequence model)
- Dehalococcoides mccartyi (strain CBDB1): tpiA (Q3ZXC5; by sequence model)
- Deinococcus geothermalis (strain DSM 11300 / CIP 105573 / AG-3a): tpiA (Q1IZA2; by sequence model)
- Delftia acidovorans (strain DSM 14801 / SPH-1): tpiA (A9BNB6; by sequence model)
- Dichelobacter nodosus (strain VCS1703A): tpiA (A5EUT5; by sequence model)
- Dictyoglomus thermophilum (strain ATCC 35947 / DSM 3960 / H-6-12): tpiA (B5YE97; by sequence model)
- Dictyoglomus turgidum (strain DSM 6724 / Z-1310): tpiA (B8E2R2; by sequence model)
- Dictyostelium discoideum (Social amoeba): tpiA (Q869R8)
- Dinoroseobacter shibae (strain DSM 16493 / NCIMB 14021 / DFL 12): tpiA (A8LPW1; by sequence model)
- Drosophila melanogaster (Fruit fly): Tpi (P29613)
- Drosophila simulans (Fruit fly): Tpi (Q7JNS1)
- Drosophila yakuba (Fruit fly): Tpi (O77458)
- Ectopseudomonas mendocina (strain ymp) (Pseudomonas mendocina): tpiA (A4XYE4; by sequence model)
- Ehrlichia chaffeensis (strain ATCC CRL-10679 / Arkansas): tpiA (Q2GGH7; by sequence model)
- Endomicrobium trichonymphae: tpiA (B1GZW3; by sequence model)
- Enterobacter cloacae: tpiA (Q9Z6B9; by sequence model)
- Enterobacter sp. (strain 638): tpiA (A4WG77; by sequence model)
- Enterococcus faecalis (strain ATCC 700802 / V583): tpiA (Q833J0; by sequence model)
- Eremothecium gossypii (strain ATCC 10895 / CBS 109.51 / FGSC 9923 / NRRL Y-1056) (Yeast) (Ashbya gossypii): TPI1 (Q750Y8)
- Erwinia tasmaniensis (strain DSM 17950 / CFBP 7177 / CIP 109463 / NCPPB 4357 / Et1/99): tpiA (B2VF53; by sequence model)
- Escherichia coli (strain ATCC 8739 / DSM 1576 / NBRC 3972 / NCIMB 8545 / WDCM 00012 / Crooks): tpiA (B1IVG0; by sequence model)
- Escherichia coli (strain K12 / DH10B): tpiA (B1XB85; by sequence model)
- Escherichia coli (strain SE11): tpiA (B6I4R2; by sequence model)
- Escherichia coli (strain SMS-3-5 / SECEC): tpiA (B1LNM2; by sequence model)
- Escherichia coli (strain UTI89 / UPEC): tpiA (Q1R3Z9; by sequence model)
- Escherichia coli O139:H28 (strain E24377A / ETEC): tpiA (A7ZUD3; by sequence model)
- Escherichia coli O157:H7: tpiA (P0A860; by sequence model)
- Escherichia coli O157:H7 (strain EC4115 / EHEC): tpiA (B5YZ57; by sequence model)
- Escherichia coli O17:K52:H18 (strain UMN026 / ExPEC): tpiA (B7NFL6; by sequence model)
- Escherichia coli O1:K1 / APEC: tpiA (A1AI95; by sequence model)
- Escherichia coli O45:K1 (strain S88 / ExPEC): tpiA (B7MI51; by sequence model)
- Escherichia coli O6:H1 (strain CFT073 / ATCC 700928 / UPEC): tpiA (P0A859; by sequence model)
- Escherichia coli O6:K15:H31 (strain 536 / UPEC): tpiA (Q0TAE5; by sequence model)
- Escherichia coli O7:K1 (strain IAI39 / ExPEC): tpiA (B7NU88; by sequence model)
- Escherichia coli O8 (strain IAI1): tpiA (B7M6X0; by sequence model)
- Escherichia coli O9:H4 (strain HS): tpiA (A8A724; by sequence model)
- Escherichia fergusonii (strain ATCC 35469 / DSM 13698 / CCUG 18766 / IAM 14443 / JCM 21226 / LMG 7866 / NBRC 102419 / NCTC 12128 / CDC 0568-73): tpiA (B7LVC6; by sequence model)
- Exiguobacterium artemiae (strain DSM 17290 / CCUG 55495 / CIP 109462 / JCM 13490 / 255-15) (Exiguobacterium sibiricum): tpiA (B1YLE0; by sequence model)
- Finegoldia magna (strain ATCC 29328 / DSM 20472 / WAL 2508) (Peptostreptococcus magnus): tpiA (B0S1G9; by sequence model)
- Flavobacterium johnsoniae (strain ATCC 17061 / DSM 2064 / JCM 8514 / BCRC 14874 / CCUG 350202 / NBRC 14942 / NCIMB 11054 / UW101) (Cytophaga johnsonae): tpiA (A5FE44; by sequence model)
- Flavobacterium psychrophilum (strain ATCC 49511 / DSM 21280 / CIP 103535 / JIP02/86): tpiA (A6GZI2; by sequence model)
- Fragaria ananassa (Strawberry) (Fragaria chiloensis x Fragaria virginiana): TPI (Q9M4S8)
- Francisella philomiragia subsp. philomiragia (strain ATCC 25017 / CCUG 19701 / FSC 153 / O#319-036): tpiA (B0TWU2; by sequence model)
- Francisella tularensis subsp. holarctica (strain FTNF002-00 / FTA): tpiA (A7NEF8; by sequence model)
- Francisella tularensis subsp. holarctica (strain LVS): tpiA (P96763; by sequence model)
- Francisella tularensis subsp. holarctica (strain OSU18): tpiA (Q0BKA0; by sequence model)
- Francisella tularensis subsp. mediasiatica (strain FSC147): tpiA (B2SEZ7; by sequence model)
- Francisella tularensis subsp. novicida (strain ATCC 15482 / CCUG 33449 / U112): tpiA (A0Q8C4; by sequence model)
- Francisella tularensis subsp. tularensis (strain FSC 198): tpiA (Q14JZ0; by sequence model)
- Francisella tularensis subsp. tularensis (strain SCHU S4 / Schu 4): tpiA (Q5NII7; by sequence model)
- Fusobacterium nucleatum subsp. nucleatum (strain ATCC 25586 / DSM 15643 / BCRC 10681 / CIP 101130 / JCM 8532 / KCTC 2640 / LMG 13131 / VPI 4355): tpiA (Q8RDX7; by sequence model)
- Gallus gallus (Chicken): TPI1 (P00940; physiological direction left-to-right and right-to-left; by sequence model)
- Geobacillus kaustophilus (strain HTA426): tpiA (Q5KVE5; by sequence model)
- Geobacillus stearothermophilus (Bacillus stearothermophilus): tpiA (P00943; by sequence model)
- Geobacillus thermodenitrificans (strain NG80-2): tpiA (A4ISP6; by sequence model)
- Geobacter metallireducens (strain ATCC 53774 / DSM 7210 / GS-15): tpiA (Q39U97; by sequence model)
- Geotalea uraniireducens (strain Rf4) (Geobacter uraniireducens): tpiA (A5G381; by sequence model)
- Giardia intestinalis (Giardia lamblia): (P36186; by sequence model); (P36187)
- Gloeobacter violaceus (strain ATCC 29082 / PCC 7421): tpiA (Q7NLT1; by sequence model)
- Gloeothece citriformis (strain PCC 7424) (Cyanothece sp. (strain PCC 7424)): tpiA (B7KL10; by sequence model)
- Gluconacetobacter diazotrophicus (strain ATCC 49037 / DSM 5601 / CCUG 37298 / CIP 103539 / LMG 7603 / PAl5): tpiA (A9HJ86; by sequence model)
- Gorilla gorilla gorilla (Western lowland gorilla): TPI1 (Q2QD07; physiological direction left-to-right and right-to-left; by sequence model)
- Gracilaria gracilis (Red alga): TPI1 (P48492)
- Granulibacter bethesdensis (strain ATCC BAA-1260 / CGDNIH1): tpiA (Q0BTX8; by sequence model)
- Haemophilus ducreyi (strain 35000HP / ATCC 700724): tpiA (Q7VN27; by sequence model)
- Haemophilus influenzae (strain 86-028NP): tpiA (Q4QMN8; by sequence model)
- Haemophilus influenzae (strain ATCC 51907 / DSM 11121 / KW20 / Rd): tpiA (P43727; by sequence model)
- Haemophilus influenzae (strain PittEE): tpiA (A5UE39; by sequence model)
- Haemophilus influenzae (strain PittGG): tpiA (A5UHG7; by sequence model)
- Hahella chejuensis (strain KCTC 2396): tpiA (Q2SML7; by sequence model)
- Halalkalibacterium halodurans (strain ATCC BAA-125 / DSM 18197 / FERM 7344 / JCM 9153 / C-125) (Bacillus halodurans): tpiA (Q9K715; by sequence model)
- Haloarcula marismortui (strain ATCC 43049 / DSM 3752 / JCM 8966 / VKM B-1809) (Halobacterium marismortui): tpiA (Q5V4J7; by sequence model)
- Halobacterium salinarum (strain ATCC 700922 / JCM 11081 / NRC-1) (Halobacterium halobium): tpiA (Q9HQS4; by sequence model)
- Halorhodospira halophila (strain DSM 244 / SL1) (Ectothiorhodospira halophila (strain DSM 244 / SL1)): tpiA (A1WXW9; by sequence model)
- Helicobacter acinonychis (strain Sheeba): tpiA (Q17YR0; by sequence model)
- Helicobacter hepaticus (strain ATCC 51449 / 3B1): tpiA (Q7VGK6; by sequence model)
- Helicobacter pylori (strain DSM 105292 / G27): tpiA (B5Z9W5; by sequence model)
- Helicobacter pylori (strain HPAG1): tpiA (Q1CUW7; by sequence model)
- Helicobacter pylori (strain J99 / ATCC 700824) (Campylobacter pylori J99): tpiA (Q9ZMN8; by sequence model)
- Helicobacter pylori (strain P12): tpiA (B6JPU4; by sequence model)
- Helicobacter pylori (strain Shi470): tpiA (B2US24; by sequence model)
- Heliothis virescens (Tobacco budworm moth): Tpi (P55275)
- Herminiimonas arsenicoxydans: tpiA (A4G646; by sequence model)
- Herpetosiphon aurantiacus (strain ATCC 23779 / DSM 785 / 114-95): tpiA (A9AUN9; by sequence model)
- Histophilus somni (strain 129Pt) (Haemophilus somnus): tpiA (Q0I591; by sequence model)
- Histophilus somni (strain 2336) (Haemophilus somnus): tpiA (B0URI5; by sequence model)
- Hordeum vulgare (Barley): (P34937)
- Hydrogenovibrio crunogenus (strain DSM 25203 / XCL-2) (Thiomicrospira crunogena): tpiA (Q31HG2; by sequence model)
- Hyphomonas neptunium (strain ATCC 15444): tpiA (Q0C197; by sequence model)
- Idiomarina loihiensis (strain ATCC BAA-735 / DSM 15497 / L2-TR): tpiA (Q5R0R3; by sequence model)
- Jannaschia sp. (strain CCS1): tpiA (Q28RL2; by sequence model)
- Janthinobacterium sp. (strain Marseille) (Minibacterium massiliensis): tpiA (A6SY03; by sequence model)
- Kineococcus radiotolerans (strain ATCC BAA-149 / DSM 14245 / SRS30216): tpiA (A6WC54; by sequence model)
- Klebsiella pneumoniae: tpiA (Q7X222; by sequence model)
- Kluyveromyces lactis (strain ATCC 8585 / CBS 2359 / DSM 70799 / NBRC 1267 / NRRL Y-1140 / WM37) (Yeast) (Candida sphaerica): TPI1 (Q6CJG5)
- Kluyveromyces marxianus (Yeast) (Candida kefyr): TPI1 (Q70JN8)
- Lachnoclostridium phytofermentans (strain ATCC 700394 / DSM 18823 / ISDg) (Clostridium phytofermentans): tpiA (A9KPF8; by sequence model)
- Lacticaseibacillus casei (strain BL23) (Lactobacillus casei): tpiA (B3WCW6; by sequence model)
- Lacticaseibacillus paracasei (strain ATCC 334 / BCRC 17002 / CCUG 31169 / CIP 107868 / KCTC 3260 / NRRL B-441) (Lactobacillus paracasei): tpiA (Q03AK5; by sequence model)
- Lactiplantibacillus plantarum (strain ATCC BAA-793 / NCIMB 8826 / WCFS1) (Lactobacillus plantarum): tpiA (Q88YH4; by sequence model)
- Lactobacillus acidophilus (strain ATCC 700396 / NCK56 / N2 / NCFM): tpiA (Q5FL49; by sequence model)
- Lactobacillus delbrueckii subsp. bulgaricus: tpiA (O32757; by sequence model)
- Lactobacillus delbrueckii subsp. bulgaricus (strain ATCC 11842 / DSM 20081 / BCRC 10696 / JCM 1002 / NBRC 13953 / NCIMB 11778 / NCTC 12712 / WDCM 00102 / Lb 14): tpiA (Q1GB25; by sequence model)
- Lactobacillus delbrueckii subsp. bulgaricus (strain ATCC BAA-365 / Lb-18): tpiA (Q04BH0; by sequence model)
- Lactobacillus delbrueckii subsp. lactis: tpiA (Q93GB7; by sequence model)
- Lactobacillus gasseri (strain ATCC 33323 / DSM 20243 / BCRC 14619 / CIP 102991 / JCM 1131 / KCTC 3163 / NCIMB 11718 / NCTC 13722 / AM63): tpiA (Q042F3; by sequence model)
- Lactobacillus helveticus (strain DPC 4571): tpiA (A8YUE4; by sequence model)
- Lactobacillus johnsonii (strain CNCM I-12250 / La1 / NCC 533): tpiA (Q74K79; by sequence model)
- Lactococcus lactis subsp. cremoris (strain MG1363): tpiA (A2RL40; by sequence model)
- Lactococcus lactis subsp. cremoris (strain SK11): tpiA (Q02Z48; by sequence model)
- Lactococcus lactis subsp. lactis (strain IL1403) (Streptococcus lactis): tpiA (P50918; by sequence model)
- Lactuca sativa (Garden lettuce): (P48493; by sequence model)
- Latilactobacillus sakei subsp. sakei (strain 23K) (Lactobacillus sakei subsp. sakei): tpiA (Q38Y19; by sequence model)
- Latimeria chalumnae (Coelacanth): (P00941; physiological direction left-to-right and right-to-left; by sequence model)
- Lawsonia intracellularis (strain PHE/MN1-00): tpiA (Q1MP91; by sequence model)
- Legionella pneumophila (strain Corby): tpiA (A5IHW5; by sequence model)
- Legionella pneumophila (strain Lens): tpiA (Q5WT18; by sequence model)
- Legionella pneumophila (strain Paris): tpiA (Q5X1A5; by sequence model)
- Legionella pneumophila subsp. pneumophila (strain Philadelphia 1 / ATCC 33152 / DSM 7513): tpiA (Q5ZRT6; by sequence model)
- Leifsonia xyli subsp. xyli (strain CTCB07): tpiA (Q6AF43; by sequence model)
- Leishmania mexicana: (P48499)
- Leptospira biflexa serovar Patoc (strain Patoc 1 / ATCC 23582 / Paris): tpiA (B0SSU4; by sequence model)
- Leptospira biflexa serovar Patoc (strain Patoc 1 / Ames): tpiA (B0SB22; by sequence model)
- Leptospira borgpetersenii serovar Hardjo-bovis (strain JB197): tpiA (Q04TF0; by sequence model)
- Leptospira borgpetersenii serovar Hardjo-bovis (strain L550): tpiA (Q052H8; by sequence model)
- Leptospira interrogans serogroup Icterohaemorrhagiae serovar Lai (strain 56601): tpiA (Q8F5I5; by sequence model)
- Leptospira interrogans serogroup Icterohaemorrhagiae serovar copenhageni (strain Fiocruz L1-130): tpiA (Q72QL9; by sequence model)
- Levilactobacillus brevis (strain ATCC 367 / BCRC 12310 / CIP 105137 / JCM 1170 / LMG 11437 / NCIMB 947 / NCTC 947) (Lactobacillus brevis): tpiA (Q03SL6; by sequence model)
- Ligilactobacillus salivarius (strain UCC118) (Lactobacillus salivarius): tpiA (Q1WSX9; by sequence model)
- Listeria monocytogenes serotype 4b (strain F2365): tpiA1 (Q71WW9; by sequence model); tpiA2 (Q723V9; by similarity)
- Listeria monocytogenes serovar 1/2a (strain ATCC BAA-679 / EGD-e): tpiA1 (Q8Y4I3; by sequence model); tpiA2 (Q8YA20; by similarity)
- Lysinibacillus sphaericus (strain C3-41): tpiA (B1HVS2; by sequence model)
- Macaca fascicularis (Crab-eating macaque) (Cynomolgus monkey): TPI1 (Q60HC9; physiological direction left-to-right and right-to-left; by sequence model)
- Macaca mulatta (Rhesus macaque): TPI1 (P15426; physiological direction left-to-right and right-to-left; by sequence model)
- Magnetococcus marinus (strain ATCC BAA-1437 / JCM 17883 / MC-1): tpiA (A0L8V0; by sequence model)
- Malacoplasma penetrans (strain HF-2) (Mycoplasma penetrans): tpiA (Q8EW34; by sequence model)

Enzyme classification: EC 5.3.1.1, triose-phosphate isomerase
Gene Ontology function: GO:0004807 triose-phosphate isomerase activity
Cross-references: Reactome R-HSA-70481.6; M-CSA M0324; Reactome R-HSA-70454.5; KEGG R01015; EcoCyc TRIOSEPISOMERIZATION-RXN; MetaCyc TRIOSEPISOMERIZATION-RXN
Rhea entry RHEA:18585. (part 1 of 2)
